Pathway figure: Negative regulatory pathways of PD-L1 mediated by other posttranslational modifications
Paper: Emerging therapeutic frontiers in cancer: insights into posttranslational modifications of PD-1/PD-L1 and regulatory pathways. Rong Wang, et al. Exp Hematol Oncol. 2024;13(NA). PMC11040904, F3
Candidate Homo sapiens genes, from OCR of the figure and alias matching: APC, UFL1, UFM1, MMP9, MMP13, MMP7, ISG15, ING4, SETD7

Caption: Negative regulatory pathways of PD-L1 mediated by other posttranslational modifications. a MMP-7, MMP-9, and MMP-13 cleave the PD-1 binding domain of PD-L1, inhibiting T-cell apoptosis. b PD-L1 proteins undergo methylation by SET7 and demethylation by LSD2. c UFL1 or UFM1 enhances the UFMylation of PD-L1. d ISG15 associates with glycosylated PD-L1, promoting its ISGylation and accelerating the glycosylation-mediated degradation of PD-L1. e Cullin3 promotes NEDDylation, which contributes to the degradation of the PD-L1 protein. f GSH upregulates SERCA activity, suppressing the NF-κB signaling cascade and consequently the transcription of PD-L1. g CK2 induces phosphorylation of ING4, leading to the activation of ING4 and subsequent inhibition of the proteolytic degradation of PD-L1. The black arrows indicate positive regulation, and the red arrows indicate negative regulation
